Mathematical model of the blood coagulation cascade. Extended Hockin model with contributions from Kim2007, Naski1991, Schneider2004, Horrevoets1996, Brummel-Ziedins2012, Mitrophanov2012, Danforth2009 and Hekman1988. Model incorporates more fibrin associated species such as fibrin I and II monomers and fibrinopeptide A and B as well as factor V fragments.
Publication: Kinetic model facilitates analysis of fibrin generation and its modulation by clotting factors: implications for hemostasis-enhancing therapies. | Mitrophanov AY, Wolberg AS, Reifman J | Molecular bioSystems , 7/ 2014 , Volume 10 , Issue 9 , pages: 2347-2357 , PubMed ID: 24958246 | DoD Biotechnology High Performance Computing Software Applications Institute, Telemedicine and Advanced Technology Research Center, U.S. Army Medical Research and Materiel Command, ATTN: MCMR-TT, 504 Scott Street, Ft. Detrick, MD 21702, USA. [e-mail removed] [e-mail removed]. | Current mechanistic knowledge of protein interactions driving blood coagulation has come largely from experiments with simple synthetic systems, which only partially represent the molecular composition of human blood plasma. Here, we investigate the ability of the suggested molecular mechanisms to account for fibrin generation and degradation kinetics in diverse, physiologically relevant in vitro systems. We represented the protein interaction network responsible for thrombin generation, fibrin formation, and fibrinolysis as a computational kinetic model and benchmarked it against published and newly generated data reflecting diverse experimental conditions. We then applied the model to investigate the ability of fibrinogen and a recently proposed prothrombin complex concentrate composition, PCC-AT (a combination of the clotting factors II, IX, X, and antithrombin), to restore normal thrombin and fibrin generation in diluted plasma. The kinetic model captured essential features of empirically detected effects of prothrombin, fibrinogen, and thrombin-activatable fibrinolysis inhibitor titrations on fibrin formation and degradation kinetics. Moreover, the model qualitatively predicted the impact of tissue factor and tPA/tenecteplase level variations on the fibrin output. In the majority of considered cases, PCC-AT combined with fibrinogen accurately approximated both normal thrombin and fibrin generation in diluted plasma, which could not be accomplished by fibrinogen or PCC-AT acting alone. We conclude that a common network of protein interactions can account for key kinetic features characterizing fibrin accumulation and degradation in human blood plasma under diverse experimental conditions. Combined PCC-AT/fibrinogen supplementation is a promising strategy to reverse the deleterious effects of dilution-induced coagulopathy associated with traumatic bleeding.

Format: SBML (L2V4)

Annotations: hasPart (1 statement); BioModels Database BIOMD0000000335; isDescribedBy (1 statement); PubMed 24958246; hasTaxon (1 statement); Taxonomy Homo sapiens; isVersionOf (1 statement); Gene Ontology blood coagulation; occursIn (1 statement); Brenda Tissue Ontology blood plasma

This describes Mitrophanov2014 - Extended Hockin Blood Coagulation Model with additional fibrin-associated species (BioModels MODEL1806260001).